Pathway figure: Pathological impact of the interference of gaseous messengers NO and CO with mitochondria in critical care diseases (CCD)
Paper: Pathological Impact of the Interaction of NO and CO with Mitochondria in Critical Care Diseases. J. Catharina Duvigneau, et al. Front Med (Lausanne). 2017;4:223. PMC5743798, Figure 2

Caption: Pathological impact of the interference of gaseous messengers NO and CO with mitochondria in critical care diseases (CCD). The schema illustrates the possible interactions between the gaseous mediators NO and CO with mitochondria in conjunction with CCD associated factors that exert a strong interfering potential. Intracellular concentrations of NO and CO are determined by the underlying enzyme activity of NOS and HO and by diffusion from or to extracellular stores. NO and CO mediate intracellular signaling pathways (1 and 2), such as activation of guanylate cyclase, ion channels, and activation of gene signatures, etc. Both messengers are able to inhibit mitochondrial respiration (3), mainly by competing with O2 for binding to cytochrome c oxidase (COX). NO in conjunction with reactive oxygen species (ROS) is able to from peroxynitrite (ONOO) (4), with the capacity to damage biomolecules. Free ferrous ion is able to induce lipid peroxidation (LPO) via the Fenton reaction (5) in presence of ROS. By the formation of nitrosyl species, NO may prevent iron-mediated oxidative damage. Scarcity of O2 resulting from tissue hypoxia (↓O2), decelerates all oxygen-dependent reactions (6), and leads to a decreased formation of ATP. In hypoxia also the intracellular production of NO and CO is diminished, and the intracellular levels of NO and CO are supposed to decrease as well. However, the high consumption of oxygen will overrule this effect and presumably shift the balance towards NO- and CO-mediated inhibition of mitochondrial respiration. Intracellular ROS may originate from dysfunctional mitochondria, especially in presence of increased levels of NO, or from non-mitochondrial sources, and exert pro-oxidative damaging effects (7). These effects may be limited by the HO reaction products CO and biliverdin/bilirubin. Acidosis (↓pH) (8), which may occur secondary to tissue hypoxia, favors the formation of nitric acid from NO oxidation products, such as nitrite or nitrate, allowing diffusion across membranes. Additionally, a decreased pH affects the affinity constants of biatomic gases to the heme moiety to different degree. For hemoglobin, which is considered as a sink for CO, a decreased CO affinity will result in increased levels intracellular CO and an increased potential to inhibit mitochondrial respiration. The table attempts to quantify the effects of CCD-associated factors, such as tissue hypoxia, increased generation of ROS (↑ROS), and tissue acidosis on the interactions between the gaseous mediators NO and CO with mitochondria. Superscripted numbers refer to the interaction or pathway shown in the scheme. The number of arrows represents the presumed amplitude of the indicated effect. NO and CO influence on intracellular signaling, mitochondrial respiration, the generation and the effects of oxidative stressors, such as ONOO and ROS, involving the Fenton reaction, to different degree.
